Target: ATP5MG
Organism: Homo sapiens
Identifier: O75964
Protein name: ATP synthase F(0) complex subunit g, mitochondrial

Regulation collected from pathway and interaction resources:
1. AR (Androgen receptor) regulates transcription of ATP5MG [HTRIdb; PMID 20610535]
2. Binding partners, no direction known: MAGEC1 [HPRD, SPIKE; PMID 17137291, 17145710]

Intercellular roles and location: intracellular, transmembrane